Glycine and Serine Metabolism in Thermotoga maritima MSB8
Subsystem of iLJ478, a genome-scale metabolic model of Thermotoga maritima MSB8. It holds 5 reactions and 5 genes.

- L-Serine + 5,6,7,8-Tetrahydrofolate <-> Glycine + H2O + 5,10-Methylenetetrahydrofolate in the cytosol. Glycine hydroxymethyltransferase, reversible (EC 2.1.2.1), encoded by glyA [TM0720].
- L-Threonine <-> Acetaldehyde + Glycine in the cytosol. Threonine aldolase (EC 4.1.2.5, 4.1.2.48), encoded by TM1744.
- 3-Phospho-D-glycerate + NAD+ -> 3-Phosphohydroxypyruvate + H+ + NADH in the cytosol. Phosphoglycerate dehydrogenase (EC 1.1.1.95), encoded by TM0327.
- L-Serine <-> Ammonium + Pyruvate in the cytosol. L-serine deaminase (EC 4.3.1.15, 4.3.1.19, 4.3.1.17), encoded by TM0356.
- Pyruvate + L-Serine <-> L-Alanine + Hydroxypyruvate in the cytosol. Serine-pyruvate aminotransferase (EC 2.6.1.51), encoded by TM1400.

Genes: glyA, TM1400, TM0327, TM0356, TM1744